Pathways of ethanol metabolism
Alcohol and Cancer: Mechanisms and Therapies. Anuradha Ratna, et al. Biomolecules. 2017 Sep;7(3):61. PMC5618242, F1

Pathways of ethanol metabolism. Ethanol is oxidized mainly by cytosolic alcohol dehydrogenase (ADH) to acetaldehyde. Acetaldehyde then enters the mitochondria where it is oxidized to acetate by mitochondrial aldehyde dehydrogenase (ALDH). Another major pathway of ethanol metabolism includes its oxidation in microsomes by cytochrome P450 2E1 (CYP2E1) enzyme and requires nicotinamide adenine dinucleotide phosphate (NADPH) instead of nicotinamide adenine dinucleotide (NAD+) as for ADH. Reactive oxygen species (ROS) are formed due to alcohol metabolism by CYP2E1 and the re-oxidation of NADH in the mitochondria. A catalase-mediated reaction in the peroxisomes is considered a minor metabolic pathway of alcohol metabolism.
